MNXR206644: reaction in the MetaNetX namespace

Reaction: 3-oxo-(10Z,13Z,16Z,19Z)-docosatetraenoyl-CoA (MNXM146932) + H(+) (MNXM1) + NADPH (MNXM738702) = 3(S)-hydroxy-docosa-10,13,16,19-all-cis-tetraenoyl-CoA (MNXM1560351) + NADP(+) (MNXM5)
Mass and charge balanced.

The same reaction in each source database:
- VMH RE3171C: h + Nicotinamide adenine dinucleotide phosphate - reduced + 3-oxo-docosa-10,13,16,19-all-cis-tetraenoyl-CoA => Nicotinamide adenine dinucleotide phosphate + 3(S)-hydroxy-docosa-10,13,16,19-all-cis-tetraenoyl-CoA
- VMH RE3171R: h + Nicotinamide adenine dinucleotide phosphate - reduced + 3-oxo-docosa-10,13,16,19-all-cis-tetraenoyl-CoA => Nicotinamide adenine dinucleotide phosphate + 3(S)-hydroxy-docosa-10,13,16,19-all-cis-tetraenoyl-CoA
